Ajay_Bhalla_2004_Feedback_Tuning (BioModels MODEL9089914876) (part 3 of 4)

Publication: PMID 15548210

89. PKC_minus_active_slash_PKC_minus_phosph_minus_neurogranin_2: PKC_minus_active_slash_PKC_minus_phosph_minus_neurogranin_slash_PKC_minus_phosph_minus_neurogranin_cplx [geometry] => CaM_slash_neurogranin_star_ [geometry] + PKC_minus_active [geometry]
   rate = k3 * PKC_minus_active_slash_PKC_minus_phosph_minus_neurogranin_slash_PKC_minus_phosph_minus_neurogranin_cplx
   with k3 = 8.7e-16 litre second^-1
90. PKC_minus_active_slash_PKC_minus_phosph_minus_ng_minus_CaM_1: CaM_slash_neurogranin_minus_CaM [geometry] + PKC_minus_active [geometry] <=> PKC_minus_active_slash_PKC_minus_phosph_minus_ng_minus_CaM_slash_PKC_minus_phosph_minus_ng_minus_CaM_cplx [geometry]
   rate = k1 * CaM_slash_neurogranin_minus_CaM * PKC_minus_active - k2 * PKC_minus_active_slash_PKC_minus_phosph_minus_ng_minus_CaM_slash_PKC_minus_phosph_minus_ng_minus_CaM_cplx
   with k1 = 9.18e-17 litre^2 10^-6 mole^-1 second^-1, k2 = 2.1e-15 litre second^-1
   Rates are 60% those of PKC-phosph-neurogranin. See Huang et al ABB 305:2 570-580 1993
91. PKC_minus_active_slash_PKC_minus_phosph_minus_ng_minus_CaM_2: PKC_minus_active_slash_PKC_minus_phosph_minus_ng_minus_CaM_slash_PKC_minus_phosph_minus_ng_minus_CaM_cplx [geometry] => CaM_slash_CaM [geometry] + CaM_slash_neurogranin_star_ [geometry] + PKC_minus_active [geometry]
   rate = k3 * PKC_minus_active_slash_PKC_minus_phosph_minus_ng_minus_CaM_slash_PKC_minus_phosph_minus_ng_minus_CaM_cplx
   with k3 = 5.25e-16 litre second^-1
92. PKC_minus_active_slash_phosph_minus_AC2_1: AC_slash_AC2 [geometry] + PKC_minus_active [geometry] <=> PKC_minus_active_slash_phosph_minus_AC2_slash_phosph_minus_AC2_cplx [geometry]
   rate = k1 * AC_slash_AC2 * PKC_minus_active - k2 * PKC_minus_active_slash_phosph_minus_AC2_slash_phosph_minus_AC2_cplx
   with k1 = 9.00005e-16 litre^2 10^-6 mole^-1 second^-1, k2 = 2.4e-14 litre second^-1
   Phorbol esters have little effect on AC1 or on the Gs-stimulation of AC2. So in this model we are only dealing with the increase in basal activation of AC2 induced by PKC k1 = 1.66e-6 k2 = 16 k3 =4
93. PKC_minus_active_slash_phosph_minus_AC2_2: PKC_minus_active_slash_phosph_minus_AC2_slash_phosph_minus_AC2_cplx [geometry] => AC_slash_AC2_star_ [geometry] + PKC_minus_active [geometry]
   rate = k3 * PKC_minus_active_slash_phosph_minus_AC2_slash_phosph_minus_AC2_cplx
   with k3 = 6e-15 litre second^-1
94. PLA2_slash_PLA2_minus_Ca_star__slash_kenz_1: PLA2_slash_APC [geometry] + PLA2_slash_PLA2_minus_Ca_star_ [geometry] <=> PLA2_slash_PLA2_minus_Ca_star__slash_kenz_slash_kenz_cplx [geometry]
   rate = k1 * PLA2_slash_APC * PLA2_slash_PLA2_minus_Ca_star_ - k2 * PLA2_slash_PLA2_minus_Ca_star__slash_kenz_slash_kenz_cplx
   with k1 = 2.025e-15 litre^2 10^-6 mole^-1 second^-1, k2 = 3.24e-14 litre second^-1
   10 x raise oct22 12 x oct 24, set k2 = 4 * k3
95. PLA2_slash_PLA2_minus_Ca_star__slash_kenz_2: PLA2_slash_PLA2_minus_Ca_star__slash_kenz_slash_kenz_cplx [geometry] => AA [geometry] + PLA2_slash_PLA2_minus_Ca_star_ [geometry]
   rate = k3 * PLA2_slash_PLA2_minus_Ca_star__slash_kenz_slash_kenz_cplx
   with k3 = 8.1e-15 litre second^-1
96. PLA2_slash_PIP2_minus_PLA2_star__slash_kenz_1: PLA2_slash_APC [geometry] + PLA2_slash_PIP2_minus_PLA2_star_ [geometry] <=> PLA2_slash_PIP2_minus_PLA2_star__slash_kenz_slash_kenz_cplx [geometry]
   rate = k1 * PLA2_slash_APC * PLA2_slash_PIP2_minus_PLA2_star_ - k2 * PLA2_slash_PIP2_minus_PLA2_star__slash_kenz_slash_kenz_cplx
   with k1 = 4.14005e-15 litre^2 10^-6 mole^-1 second^-1, k2 = 6.624e-14 litre second^-1
   10 X raise oct 22 12 X further raise oct 24 to allow for correct conc of enzyme
97. PLA2_slash_PIP2_minus_PLA2_star__slash_kenz_2: PLA2_slash_PIP2_minus_PLA2_star__slash_kenz_slash_kenz_cplx [geometry] => AA [geometry] + PLA2_slash_PIP2_minus_PLA2_star_ [geometry]
   rate = k3 * PLA2_slash_PIP2_minus_PLA2_star__slash_kenz_slash_kenz_cplx
   with k3 = 1.656e-14 litre second^-1
98. PLA2_slash_PIP2_minus_Ca_minus_PLA2_star__slash_kenz_1: PLA2_slash_APC [geometry] + PLA2_slash_PIP2_minus_Ca_minus_PLA2_star_ [geometry] <=> PLA2_slash_PIP2_minus_Ca_minus_PLA2_star__slash_kenz_slash_kenz_cplx [geometry]
   rate = k1 * PLA2_slash_APC * PLA2_slash_PIP2_minus_Ca_minus_PLA2_star_ - k2 * PLA2_slash_PIP2_minus_Ca_minus_PLA2_star__slash_kenz_slash_kenz_cplx
   with k1 = 1.35e-14 litre^2 10^-6 mole^-1 second^-1, k2 = 2.16e-13 litre second^-1
   10 x raise oct 22 12 x and rescale for k2 = 4 * k3 convention oct 24 Increase further to get the match to expt, which was spoilt due to large accumulation of PLA2 in the enzyme complexed forms. Lets raise k3, leaving the others at k1 = 1.5e-5 and k2 = 144 since they are large already.
99. PLA2_slash_PIP2_minus_Ca_minus_PLA2_star__slash_kenz_2: PLA2_slash_PIP2_minus_Ca_minus_PLA2_star__slash_kenz_slash_kenz_cplx [geometry] => AA [geometry] + PLA2_slash_PIP2_minus_Ca_minus_PLA2_star_ [geometry]
   rate = k3 * PLA2_slash_PIP2_minus_Ca_minus_PLA2_star__slash_kenz_slash_kenz_cplx
   with k3 = 5.4e-14 litre second^-1
100. PLA2_slash_DAG_minus_Ca_minus_PLA2_star__slash_kenz_1: PLA2_slash_APC [geometry] + PLA2_slash_DAG_minus_Ca_minus_PLA2_star_ [geometry] <=> PLA2_slash_DAG_minus_Ca_minus_PLA2_star__slash_kenz_slash_kenz_cplx [geometry]
   rate = k1 * PLA2_slash_APC * PLA2_slash_DAG_minus_Ca_minus_PLA2_star_ - k2 * PLA2_slash_DAG_minus_Ca_minus_PLA2_star__slash_kenz_slash_kenz_cplx
   with k1 = 2.25004e-14 litre^2 10^-6 mole^-1 second^-1, k2 = 3.6e-13 litre second^-1
   10 X raise oct 22 12 X raise oct 24 + conversion to k2 =4 * k3
101. PLA2_slash_DAG_minus_Ca_minus_PLA2_star__slash_kenz_2: PLA2_slash_DAG_minus_Ca_minus_PLA2_star__slash_kenz_slash_kenz_cplx [geometry] => AA [geometry] + PLA2_slash_DAG_minus_Ca_minus_PLA2_star_ [geometry]
   rate = k3 * PLA2_slash_DAG_minus_Ca_minus_PLA2_star__slash_kenz_slash_kenz_cplx
   with k3 = 9e-14 litre second^-1
102. PLA2_slash_PLA2_star__minus_Ca_slash_kenz_1: PLA2_slash_APC [geometry] + PLA2_slash_PLA2_star__minus_Ca [geometry] <=> PLA2_slash_PLA2_star__minus_Ca_slash_kenz_slash_kenz_cplx [geometry]
   rate = k1 * PLA2_slash_APC * PLA2_slash_PLA2_star__minus_Ca - k2 * PLA2_slash_PLA2_star__minus_Ca_slash_kenz_slash_kenz_cplx
   with k1 = 4.49996e-14 litre^2 10^-6 mole^-1 second^-1, k2 = 7.2e-13 litre second^-1
   This form should be 3 to 6 times as fast as the Ca-only form. I have scaled by 4x which seems to give a 5x rise. 10x raise Oct 22 12 x oct 24, changed k2 = 4 * k3
103. PLA2_slash_PLA2_star__minus_Ca_slash_kenz_2: PLA2_slash_PLA2_star__minus_Ca_slash_kenz_slash_kenz_cplx [geometry] => AA [geometry] + PLA2_slash_PLA2_star__minus_Ca [geometry]
   rate = k3 * PLA2_slash_PLA2_star__minus_Ca_slash_kenz_slash_kenz_cplx
   with k3 = 1.8e-13 litre second^-1
104. MAPK_star__slash_MAPK_star__1: PLA2_slash_PLA2_minus_cytosolic [geometry] + MAPK_star_ [geometry] <=> MAPK_star__slash_MAPK_star__slash_MAPK_star__cplx [geometry]
   rate = k1 * PLA2_slash_PLA2_minus_cytosolic * MAPK_star_ - k2 * MAPK_star__slash_MAPK_star__slash_MAPK_star__cplx
   with k1 = 2.92505e-15 litre^2 10^-6 mole^-1 second^-1, k2 = 6e-14 litre second^-1
   Km = 25uM @ 50 uM ATP and 1mg/ml MBP (huge XS of substrate) Vmax = 4124 pmol/min/ml at a conc of 125 pmol/ml of enz, so: k3 = .5/sec (rate limiting) k1 = (k2 + k3)/Km = (.5 + 0)/(25*6e5) = 2e-8 (#/cell)^-1 #s from Sanghera et al JBC 265 pp 52 , 1990. From Nemenoff et al JBC 268(3):1960-1964 - using Sanghera\'s 1e-4 ratio of MAPK to protein, we get k3 = 7/sec from 1000 pmol/min/mg fig 5
105. MAPK_star__slash_MAPK_star__2: MAPK_star__slash_MAPK_star__slash_MAPK_star__cplx [geometry] => PLA2_slash_PLA2_star_ [geometry] + MAPK_star_ [geometry]
   rate = k3 * MAPK_star__slash_MAPK_star__slash_MAPK_star__cplx
   with k3 = 1.5e-14 litre second^-1
106. MAPK_star__slash_MAPK_star__minus_feedback_1: MAPK_slash_craf_minus_1_star_ [geometry] + MAPK_star_ [geometry] <=> MAPK_star__slash_MAPK_star__minus_feedback_slash_MAPK_star__minus_feedback_cplx [geometry]
   rate = k1 * MAPK_slash_craf_minus_1_star_ * MAPK_star_ - k2 * MAPK_star__slash_MAPK_star__minus_feedback_slash_MAPK_star__minus_feedback_cplx
   with k1 = 2.92505e-15 litre^2 10^-6 mole^-1 second^-1, k2 = 6e-14 litre second^-1
   Ueki et al JBC 269(22):15756-15761 show the presence of this step, but not the rate consts, which are derived from Sanghera et al JBC 265(1):52-57, 1990, see the deriv in the MAPK* notes.
107. MAPK_star__slash_MAPK_star__minus_feedback_2: MAPK_star__slash_MAPK_star__minus_feedback_slash_MAPK_star__minus_feedback_cplx [geometry] => MAPK_slash_craf_minus_1_star__star_ [geometry] + MAPK_star_ [geometry]
   rate = k3 * MAPK_star__slash_MAPK_star__minus_feedback_slash_MAPK_star__minus_feedback_cplx
   with k3 = 1.5e-14 litre second^-1
108. MAPK_star__slash_phosph_Sos_1: Sos_slash_Sos [geometry] + MAPK_star_ [geometry] <=> MAPK_star__slash_phosph_Sos_slash_phosph_Sos_cplx [geometry]
   rate = k1 * Sos_slash_Sos * MAPK_star_ - k2 * MAPK_star__slash_phosph_Sos_slash_phosph_Sos_cplx
   with k1 = 2.92505e-14 litre^2 10^-6 mole^-1 second^-1, k2 = 6e-14 litre second^-1
   See Porfiri and McCormick JBC 271:10 pp5871 1996 for the existence of this step. We\'ll take the rates from the ones used for the phosph of Raf by MAPK. Sep 17 1997: The transient activation curve matches better with k1 up by 10 x.
109. MAPK_star__slash_phosph_Sos_2: MAPK_star__slash_phosph_Sos_slash_phosph_Sos_cplx [geometry] => Sos_slash_Sos_star_ [geometry] + MAPK_star_ [geometry]
   rate = k3 * MAPK_star__slash_phosph_Sos_slash_phosph_Sos_cplx
   with k3 = 1.5e-14 litre second^-1
110. PLCbeta_slash_PLC_minus_Ca_slash_PLC_minus_Ca_1: PIP2 [geometry] + PLCbeta_slash_PLC_minus_Ca [geometry] <=> PLCbeta_slash_PLC_minus_Ca_slash_PLC_minus_Ca_slash_PLC_minus_Ca_cplx [geometry]
   rate = k1 * PIP2 * PLCbeta_slash_PLC_minus_Ca - k2 * PLCbeta_slash_PLC_minus_Ca_slash_PLC_minus_Ca_slash_PLC_minus_Ca_cplx
   with k1 = 3.78e-15 litre^2 10^-6 mole^-1 second^-1, k2 = 6e-14 litre second^-1
   From Sternweis et al Phil Trans R Soc Lond 1992, also matched by Homma et al. k1 = 1.5e-5, now 4.2e-6 k2 = 70/sec; now 40/sec k3 = 17.5/sec; now 10/sec Note that the wording in Sternweis et al is ambiguous re the Km.
111. PLCbeta_slash_PLC_minus_Ca_slash_PLC_minus_Ca_2: PLCbeta_slash_PLC_minus_Ca_slash_PLC_minus_Ca_slash_PLC_minus_Ca_cplx [geometry] => DAG [geometry] + IP3 [geometry] + PLCbeta_slash_PLC_minus_Ca [geometry]
   rate = k3 * PLCbeta_slash_PLC_minus_Ca_slash_PLC_minus_Ca_slash_PLC_minus_Ca_cplx
   with k3 = 1.5e-14 litre second^-1
112. PLCbeta_slash_PLC_minus_Ca_minus_Gq_slash_PLCb_minus_Ca_minus_Gq_1: PIP2 [geometry] + PLCbeta_slash_PLC_minus_Ca_minus_Gq [geometry] <=> PLCbeta_slash_PLC_minus_Ca_minus_Gq_slash_PLCb_minus_Ca_minus_Gq_slash_PLCb_minus_Ca_minus_Gq_cplx [geometry]
   rate = k1 * PIP2 * PLCbeta_slash_PLC_minus_Ca_minus_Gq - k2 * PLCbeta_slash_PLC_minus_Ca_minus_Gq_slash_PLCb_minus_Ca_minus_Gq_slash_PLCb_minus_Ca_minus_Gq_cplx
   with k1 = 7.19996e-14 litre^2 10^-6 mole^-1 second^-1, k2 = 2.88e-13 litre second^-1
   From Sternweis et al, Phil Trans R Soc Lond 1992, and the values from other refs eg Homma et al JBC 263(14) pp6592 1988 match. k1 = 5e-5/sec k2 = 240/sec; now 120/sec k3 = 60/sec; now 30/sec Note that the wording in Sternweis et al is ambiguous wr. to the Km for Gq vs non-Gq states of PLC. K1 is still a bit too low. Raise to 7e-5 9 Jun 1996: k1 was 0.0002, changed to 5e-5
113. PLCbeta_slash_PLC_minus_Ca_minus_Gq_slash_PLCb_minus_Ca_minus_Gq_2: PLCbeta_slash_PLC_minus_Ca_minus_Gq_slash_PLCb_minus_Ca_minus_Gq_slash_PLCb_minus_Ca_minus_Gq_cplx [geometry] => DAG [geometry] + IP3 [geometry] + PLCbeta_slash_PLC_minus_Ca_minus_Gq [geometry]
   rate = k3 * PLCbeta_slash_PLC_minus_Ca_minus_Gq_slash_PLCb_minus_Ca_minus_Gq_slash_PLCb_minus_Ca_minus_Gq_cplx
   with k3 = 7.2e-14 litre second^-1
114. MAPK_slash_MAPKK_star__slash_MAPKKtyr_1: MAPK_slash_MAPK [geometry] + MAPK_slash_MAPKK_star_ [geometry] <=> MAPK_slash_MAPKK_star__slash_MAPKKtyr_slash_MAPKKtyr_cplx [geometry]
   rate = k1 * MAPK_slash_MAPK * MAPK_slash_MAPKK_star_ - k2 * MAPK_slash_MAPKK_star__slash_MAPKKtyr_slash_MAPKKtyr_cplx
   with k1 = 4.86e-14 litre^2 10^-6 mole^-1 second^-1, k2 = 1.8e-15 litre second^-1
   The actual MAPKK is 2 forms from Seger et al JBC 267:20 14373(1992) Vmax = 150nmol/min/mg From Haystead et al FEBS 306(1):17-22 we get Km=46.6nM for at least one of the phosphs. Putting these together: k3=0.15/sec, scale to get k2=0.6. k1=0.75/46.6nM=2.7e-5
115. MAPK_slash_MAPKK_star__slash_MAPKKtyr_2: MAPK_slash_MAPKK_star__slash_MAPKKtyr_slash_MAPKKtyr_cplx [geometry] => MAPK_slash_MAPK_minus_tyr [geometry] + MAPK_slash_MAPKK_star_ [geometry]
   rate = k3 * MAPK_slash_MAPKK_star__slash_MAPKKtyr_slash_MAPKKtyr_cplx
   with k3 = 4.5e-16 litre second^-1
116. MAPK_slash_MAPKK_star__slash_MAPKKthr_1: MAPK_slash_MAPK_minus_tyr [geometry] + MAPK_slash_MAPKK_star_ [geometry] <=> MAPK_slash_MAPKK_star__slash_MAPKKthr_slash_MAPKKthr_cplx [geometry]
   rate = k1 * MAPK_slash_MAPK_minus_tyr * MAPK_slash_MAPKK_star_ - k2 * MAPK_slash_MAPKK_star__slash_MAPKKthr_slash_MAPKKthr_cplx
   with k1 = 4.86e-14 litre^2 10^-6 mole^-1 second^-1, k2 = 1.8e-15 litre second^-1
   Rate consts same as for MAPKKtyr.
117. MAPK_slash_MAPKK_star__slash_MAPKKthr_2: MAPK_slash_MAPKK_star__slash_MAPKKthr_slash_MAPKKthr_cplx [geometry] => MAPK_star_ [geometry] + MAPK_slash_MAPKK_star_ [geometry]
   rate = k3 * MAPK_slash_MAPKK_star__slash_MAPKKthr_slash_MAPKKthr_cplx
   with k3 = 4.5e-16 litre second^-1
118. MAPK_slash_Raf_minus_GTP_minus_Ras_slash_Raf_minus_GTP_minus_Ras_dot_1_1: MAPK_slash_MAPKK [geometry] + MAPK_slash_Raf_minus_GTP_minus_Ras [geometry] <=> MAPK_slash_Raf_minus_GTP_minus_Ras_slash_Raf_minus_GTP_minus_Ras_dot_1_slash_Raf_minus_GTP_minus_Ras_dot_1_cplx [geometry]
   rate = k1 * MAPK_slash_MAPKK * MAPK_slash_Raf_minus_GTP_minus_Ras - k2 * MAPK_slash_Raf_minus_GTP_minus_Ras_slash_Raf_minus_GTP_minus_Ras_dot_1_slash_Raf_minus_GTP_minus_Ras_dot_1_cplx
   with k1 = 1.41426e-14 litre^2 10^-6 mole^-1 second^-1, k2 = 1.8e-15 litre second^-1
   Kinetics are the same as for the craf_1* activity, ie., k1=5.5e-6, k2=0.42, k3 = 0.105 These are basedo n Force et al PNAS USA 91 1270-1274, 1994., but k1 is scaled up 5x (ie., Km is scaled down 5x to the value used here and for craf_1* activity: Km = 0.1591).
119. MAPK_slash_Raf_minus_GTP_minus_Ras_slash_Raf_minus_GTP_minus_Ras_dot_1_2: MAPK_slash_Raf_minus_GTP_minus_Ras_slash_Raf_minus_GTP_minus_Ras_dot_1_slash_Raf_minus_GTP_minus_Ras_dot_1_cplx [geometry] => MAPK_slash_MAPKK_minus_ser [geometry] + MAPK_slash_Raf_minus_GTP_minus_Ras [geometry]
   rate = k3 * MAPK_slash_Raf_minus_GTP_minus_Ras_slash_Raf_minus_GTP_minus_Ras_dot_1_slash_Raf_minus_GTP_minus_Ras_dot_1_cplx
   with k3 = 4.5e-16 litre second^-1
120. MAPK_slash_Raf_minus_GTP_minus_Ras_slash_Raf_minus_GTP_minus_Ras_dot_2_1: MAPK_slash_MAPKK_minus_ser [geometry] + MAPK_slash_Raf_minus_GTP_minus_Ras [geometry] <=> MAPK_slash_Raf_minus_GTP_minus_Ras_slash_Raf_minus_GTP_minus_Ras_dot_2_slash_Raf_minus_GTP_minus_Ras_dot_2_cplx [geometry]
   rate = k1 * MAPK_slash_MAPKK_minus_ser * MAPK_slash_Raf_minus_GTP_minus_Ras - k2 * MAPK_slash_Raf_minus_GTP_minus_Ras_slash_Raf_minus_GTP_minus_Ras_dot_2_slash_Raf_minus_GTP_minus_Ras_dot_2_cplx
   with k1 = 1.41426e-14 litre^2 10^-6 mole^-1 second^-1, k2 = 1.8e-15 litre second^-1
   Kinetics are the same as for the craf_1* activity, ie., k1=5.5e-6, k2=0.42, k3 = 0.105 These are basedo n Force et al PNAS USA 91 1270-1274, 1994., but k1 is scaled up 5x (ie., Km is scaled down 5x to the value used here and for craf_1* activity: Km = 0.1591).
121. MAPK_slash_Raf_minus_GTP_minus_Ras_slash_Raf_minus_GTP_minus_Ras_dot_2_2: MAPK_slash_Raf_minus_GTP_minus_Ras_slash_Raf_minus_GTP_minus_Ras_dot_2_slash_Raf_minus_GTP_minus_Ras_dot_2_cplx [geometry] => MAPK_slash_MAPKK_star_ [geometry] + MAPK_slash_Raf_minus_GTP_minus_Ras [geometry]
   rate = k3 * MAPK_slash_Raf_minus_GTP_minus_Ras_slash_Raf_minus_GTP_minus_Ras_dot_2_slash_Raf_minus_GTP_minus_Ras_dot_2_cplx
   with k3 = 4.5e-16 litre second^-1
122. MAPK_slash_Raf_star__minus_GTP_minus_Ras_slash_Raf_star__minus_GTP_minus_Ras_dot_1_1: MAPK_slash_MAPKK [geometry] + MAPK_slash_Raf_star__minus_GTP_minus_Ras [geometry] <=> MAPK_slash_Raf_star__minus_GTP_minus_Ras_slash_Raf_star__minus_GTP_minus_Ras_dot_1_slash_Raf_star__minus_GTP_minus_Ras_dot_1_cplx [geometry]
   rate = k1 * MAPK_slash_MAPKK * MAPK_slash_Raf_star__minus_GTP_minus_Ras - k2 * MAPK_slash_Raf_star__minus_GTP_minus_Ras_slash_Raf_star__minus_GTP_minus_Ras_dot_1_slash_Raf_star__minus_GTP_minus_Ras_dot_1_cplx
   with k1 = 1.41426e-14 litre^2 10^-6 mole^-1 second^-1, k2 = 1.8e-15 litre second^-1
   Kinetics are the same as for the craf-1* activity, ie., k1=1.1e-6, k2=.42, k3 =0.105 These are based on Force et al PNAS USA 91 1270-1274 1994. These parms cannot reach the observed 4X stim of MAPK. So lets increase the affinity, ie, raise k1 10X to 1.1e-5 Lets take it back down to where it was. Back up to 5X: 5.5e-6
123. MAPK_slash_Raf_star__minus_GTP_minus_Ras_slash_Raf_star__minus_GTP_minus_Ras_dot_1_2: MAPK_slash_Raf_star__minus_GTP_minus_Ras_slash_Raf_star__minus_GTP_minus_Ras_dot_1_slash_Raf_star__minus_GTP_minus_Ras_dot_1_cplx [geometry] => MAPK_slash_MAPKK_minus_ser [geometry] + MAPK_slash_Raf_star__minus_GTP_minus_Ras [geometry]
   rate = k3 * MAPK_slash_Raf_star__minus_GTP_minus_Ras_slash_Raf_star__minus_GTP_minus_Ras_dot_1_slash_Raf_star__minus_GTP_minus_Ras_dot_1_cplx
   with k3 = 4.5e-16 litre second^-1
124. MAPK_slash_Raf_star__minus_GTP_minus_Ras_slash_Raf_star__minus_GTP_minus_Ras_dot_2_1: MAPK_slash_MAPKK_minus_ser [geometry] + MAPK_slash_Raf_star__minus_GTP_minus_Ras [geometry] <=> MAPK_slash_Raf_star__minus_GTP_minus_Ras_slash_Raf_star__minus_GTP_minus_Ras_dot_2_slash_Raf_star__minus_GTP_minus_Ras_dot_2_cplx [geometry]
   rate = k1 * MAPK_slash_MAPKK_minus_ser * MAPK_slash_Raf_star__minus_GTP_minus_Ras - k2 * MAPK_slash_Raf_star__minus_GTP_minus_Ras_slash_Raf_star__minus_GTP_minus_Ras_dot_2_slash_Raf_star__minus_GTP_minus_Ras_dot_2_cplx
   with k1 = 1.41426e-14 litre^2 10^-6 mole^-1 second^-1, k2 = 1.8e-15 litre second^-1
   Same kinetics as other c-raf activated forms. See Force et al PNAS 91 1270-1274 1994. k1 = 1.1e-6, k2 = .42, k3 = 1.05 raise k1 to 5.5e-6
125. MAPK_slash_Raf_star__minus_GTP_minus_Ras_slash_Raf_star__minus_GTP_minus_Ras_dot_2_2: MAPK_slash_Raf_star__minus_GTP_minus_Ras_slash_Raf_star__minus_GTP_minus_Ras_dot_2_slash_Raf_star__minus_GTP_minus_Ras_dot_2_cplx [geometry] => MAPK_slash_MAPKK_star_ [geometry] + MAPK_slash_Raf_star__minus_GTP_minus_Ras [geometry]
   rate = k3 * MAPK_slash_Raf_star__minus_GTP_minus_Ras_slash_Raf_star__minus_GTP_minus_Ras_dot_2_slash_Raf_star__minus_GTP_minus_Ras_dot_2_cplx
   with k3 = 4.5e-16 litre second^-1
126. MKP_minus_1_slash_MKP1_minus_tyr_minus_deph_1: MAPK_slash_MAPK_minus_tyr [geometry] + MKP_minus_1 [geometry] <=> MKP_minus_1_slash_MKP1_minus_tyr_minus_deph_slash_MKP1_minus_tyr_minus_deph_cplx [geometry]
   rate = k1 * MAPK_slash_MAPK_minus_tyr * MKP_minus_1 - k2 * MKP_minus_1_slash_MKP1_minus_tyr_minus_deph_slash_MKP1_minus_tyr_minus_deph_cplx
   with k1 = 2.25004e-13 litre^2 10^-6 mole^-1 second^-1, k2 = 2.4e-14 litre second^-1
   The original kinetics have been modified to obey the k2 = 4 * k3 rule, while keeping kcat and Km fixed. As noted in the NOTES, the only constraining data point is the time course of MAPK dephosphorylation, which this model satisfies. It would be nice to have more accurate estimates of rate consts and MKP-1 levels from the literature. Effective Km : 67 nM kcat = 1.43 umol/min/mg
127. MKP_minus_1_slash_MKP1_minus_tyr_minus_deph_2: MKP_minus_1_slash_MKP1_minus_tyr_minus_deph_slash_MKP1_minus_tyr_minus_deph_cplx [geometry] => MAPK_slash_MAPK [geometry] + MKP_minus_1 [geometry]
   rate = k3 * MKP_minus_1_slash_MKP1_minus_tyr_minus_deph_slash_MKP1_minus_tyr_minus_deph_cplx
   with k3 = 6e-15 litre second^-1
128. MKP_minus_1_slash_MKP1_minus_thr_minus_deph_1: MAPK_star_ [geometry] + MKP_minus_1 [geometry] <=> MKP_minus_1_slash_MKP1_minus_thr_minus_deph_slash_MKP1_minus_thr_minus_deph_cplx [geometry]
   rate = k1 * MAPK_star_ * MKP_minus_1 - k2 * MKP_minus_1_slash_MKP1_minus_thr_minus_deph_slash_MKP1_minus_thr_minus_deph_cplx
   with k1 = 2.25004e-13 litre^2 10^-6 mole^-1 second^-1, k2 = 2.4e-14 litre second^-1
   See MKP1-tyr-deph
129. MKP_minus_1_slash_MKP1_minus_thr_minus_deph_2: MKP_minus_1_slash_MKP1_minus_thr_minus_deph_slash_MKP1_minus_thr_minus_deph_cplx [geometry] => MAPK_slash_MAPK_minus_tyr [geometry] + MKP_minus_1 [geometry]
   rate = k3 * MKP_minus_1_slash_MKP1_minus_thr_minus_deph_slash_MKP1_minus_thr_minus_deph_cplx
   with k3 = 6e-15 litre second^-1
130. PPhosphatase2A_slash_craf_minus_deph_1: MAPK_slash_craf_minus_1_star_ [geometry] + PPhosphatase2A [geometry] <=> PPhosphatase2A_slash_craf_minus_deph_slash_craf_minus_deph_cplx [geometry]
   rate = k1 * MAPK_slash_craf_minus_1_star_ * PPhosphatase2A - k2 * PPhosphatase2A_slash_craf_minus_deph_slash_craf_minus_deph_cplx
   with k1 = 2.87415e-15 litre^2 10^-6 mole^-1 second^-1, k2 = 3.6e-14 litre second^-1
   See parent PPhosphatase2A for parms
131. PPhosphatase2A_slash_craf_minus_deph_2: PPhosphatase2A_slash_craf_minus_deph_slash_craf_minus_deph_cplx [geometry] => MAPK_slash_craf_minus_1 [geometry] + PPhosphatase2A [geometry]
   rate = k3 * PPhosphatase2A_slash_craf_minus_deph_slash_craf_minus_deph_cplx
   with k3 = 9e-15 litre second^-1
132. PPhosphatase2A_slash_MAPKK_minus_deph_1: MAPK_slash_MAPKK_star_ [geometry] + PPhosphatase2A [geometry] <=> PPhosphatase2A_slash_MAPKK_minus_deph_slash_MAPKK_minus_deph_cplx [geometry]
   rate = k1 * MAPK_slash_MAPKK_star_ * PPhosphatase2A - k2 * PPhosphatase2A_slash_MAPKK_minus_deph_slash_MAPKK_minus_deph_cplx
   with k1 = 2.87415e-15 litre^2 10^-6 mole^-1 second^-1, k2 = 3.6e-14 litre second^-1
   See: Kyriakis et al Nature 358 pp 417-421 1992 Ahn et al Curr Op Cell Biol 4:992-999 1992 for this pathway. See parent PPhosphatase2A for parms.
133. PPhosphatase2A_slash_MAPKK_minus_deph_2: PPhosphatase2A_slash_MAPKK_minus_deph_slash_MAPKK_minus_deph_cplx [geometry] => MAPK_slash_MAPKK_minus_ser [geometry] + PPhosphatase2A [geometry]
   rate = k3 * PPhosphatase2A_slash_MAPKK_minus_deph_slash_MAPKK_minus_deph_cplx
   with k3 = 9e-15 litre second^-1
134. PPhosphatase2A_slash_MAPKK_minus_deph_minus_ser_1: MAPK_slash_MAPKK_minus_ser [geometry] + PPhosphatase2A [geometry] <=> PPhosphatase2A_slash_MAPKK_minus_deph_minus_ser_slash_MAPKK_minus_deph_minus_ser_cplx [geometry]
   rate = k1 * MAPK_slash_MAPKK_minus_ser * PPhosphatase2A - k2 * PPhosphatase2A_slash_MAPKK_minus_deph_minus_ser_slash_MAPKK_minus_deph_minus_ser_cplx
   with k1 = 2.87415e-15 litre^2 10^-6 mole^-1 second^-1, k2 = 3.6e-14 litre second^-1
135. PPhosphatase2A_slash_MAPKK_minus_deph_minus_ser_2: PPhosphatase2A_slash_MAPKK_minus_deph_minus_ser_slash_MAPKK_minus_deph_minus_ser_cplx [geometry] => MAPK_slash_MAPKK [geometry] + PPhosphatase2A [geometry]
   rate = k3 * PPhosphatase2A_slash_MAPKK_minus_deph_minus_ser_slash_MAPKK_minus_deph_minus_ser_cplx
   with k3 = 9e-15 litre second^-1
136. PPhosphatase2A_slash_craf_star__star__minus_deph_1: MAPK_slash_craf_minus_1_star__star_ [geometry] + PPhosphatase2A [geometry] <=> PPhosphatase2A_slash_craf_star__star__minus_deph_slash_craf_star__star__minus_deph_cplx [geometry]
   rate = k1 * MAPK_slash_craf_minus_1_star__star_ * PPhosphatase2A - k2 * PPhosphatase2A_slash_craf_star__star__minus_deph_slash_craf_star__star__minus_deph_cplx
   with k1 = 2.87415e-15 litre^2 10^-6 mole^-1 second^-1, k2 = 3.6e-14 litre second^-1
   Ueki et al JBC 269(22) pp 15756-15761 1994 show hyperphosphorylation of craf, so this is there to dephosphorylate it. Identity of phosphatase is not known to me, but it may be PP2A like the rest, so I have made it so.
137. PPhosphatase2A_slash_craf_star__star__minus_deph_2: PPhosphatase2A_slash_craf_star__star__minus_deph_slash_craf_star__star__minus_deph_cplx [geometry] => MAPK_slash_craf_minus_1_star_ [geometry] + PPhosphatase2A [geometry]
   rate = k3 * PPhosphatase2A_slash_craf_star__star__minus_deph_slash_craf_star__star__minus_deph_cplx
   with k3 = 9e-15 litre second^-1
138. Ras_slash_GEF_minus_Gprot_minus_bg_slash_GEF_minus_bg_act_minus_ras_1: Ras_slash_GDP_minus_Ras [geometry] + Ras_slash_GEF_minus_Gprot_minus_bg [geometry] <=> Ras_slash_GEF_minus_Gprot_minus_bg_slash_GEF_minus_bg_act_minus_ras_slash_GEF_minus_bg_act_minus_ras_cplx [geometry]
   rate = k1 * Ras_slash_GDP_minus_Ras * Ras_slash_GEF_minus_Gprot_minus_bg - k2 * Ras_slash_GEF_minus_Gprot_minus_bg_slash_GEF_minus_bg_act_minus_ras_slash_GEF_minus_bg_act_minus_ras_cplx
   with k1 = 2.97e-16 litre^2 10^-6 mole^-1 second^-1, k2 = 1.2e-16 litre second^-1
   Kinetics based on the activation of Gq by the receptor complex in the Gq model (in turn based on the Mahama and Linderman model) k1 = 2e-5, k2 = 1e-10, k3 = 10 (I do not know why they even bother with k2). Lets put k1 at 2e-6 to get a reasonable equilibrium More specific values from, eg.g: Orita et al JBC 268(34) 25542-25546 from rasGRF and smgGDS: k1=3.3e-7; k2 = 0.08, k3 = 0.02
139. Ras_slash_GEF_minus_Gprot_minus_bg_slash_GEF_minus_bg_act_minus_ras_2: Ras_slash_GEF_minus_Gprot_minus_bg_slash_GEF_minus_bg_act_minus_ras_slash_GEF_minus_bg_act_minus_ras_cplx [geometry] => Ras_slash_GTP_minus_Ras [geometry] + Ras_slash_GEF_minus_Gprot_minus_bg [geometry]
   rate = k3 * Ras_slash_GEF_minus_Gprot_minus_bg_slash_GEF_minus_bg_act_minus_ras_slash_GEF_minus_bg_act_minus_ras_cplx
   with k3 = 3e-17 litre second^-1
140. Ras_slash_GEF_star__slash_GEF_star__minus_act_minus_ras_1: Ras_slash_GDP_minus_Ras [geometry] + Ras_slash_GEF_star_ [geometry] <=> Ras_slash_GEF_star__slash_GEF_star__minus_act_minus_ras_slash_GEF_star__minus_act_minus_ras_cplx [geometry]
   rate = k1 * Ras_slash_GDP_minus_Ras * Ras_slash_GEF_star_ - k2 * Ras_slash_GEF_star__slash_GEF_star__minus_act_minus_ras_slash_GEF_star__minus_act_minus_ras_cplx
   with k1 = 2.97e-16 litre^2 10^-6 mole^-1 second^-1, k2 = 1.2e-16 litre second^-1
   Kinetics same as GEF-bg-act-ras
141. Ras_slash_GEF_star__slash_GEF_star__minus_act_minus_ras_2: Ras_slash_GEF_star__slash_GEF_star__minus_act_minus_ras_slash_GEF_star__minus_act_minus_ras_cplx [geometry] => Ras_slash_GTP_minus_Ras [geometry] + Ras_slash_GEF_star_ [geometry]
   rate = k3 * Ras_slash_GEF_star__slash_GEF_star__minus_act_minus_ras_slash_GEF_star__minus_act_minus_ras_cplx
   with k3 = 3e-17 litre second^-1
142. Ras_slash_GAP_slash_GAP_minus_inact_minus_ras_1: Ras_slash_GTP_minus_Ras [geometry] + Ras_slash_GAP [geometry] <=> Ras_slash_GAP_slash_GAP_minus_inact_minus_ras_slash_GAP_minus_inact_minus_ras_cplx [geometry]
   rate = k1 * Ras_slash_GTP_minus_Ras * Ras_slash_GAP - k2 * Ras_slash_GAP_slash_GAP_minus_inact_minus_ras_slash_GAP_minus_inact_minus_ras_cplx
   with k1 = 7.42284e-14 litre^2 10^-6 mole^-1 second^-1, k2 = 6e-14 litre second^-1
   From Eccleston et al JBC 268(36)pp27012-19 get Kd < 2uM, kcat - 10/sec From Martin et al Cell 63 843-849 1990 get Kd ~ 250 nM, kcat = 20/min I will go with the Eccleston figures as there are good error bars (10%). In general the values are reasonably close. k1 = 1.666e-3/sec, k2 = 1000/sec, k3 = 10/sec (note k3 is rate-limiting) 5 Nov 2002: Changed ratio term to 4 from 100. Now we have k1=8.25e-5; k2=40, k3=10. k3 is still rate-limiting.
143. Ras_slash_GAP_slash_GAP_minus_inact_minus_ras_2: Ras_slash_GAP_slash_GAP_minus_inact_minus_ras_slash_GAP_minus_inact_minus_ras_cplx [geometry] => Ras_slash_GDP_minus_Ras [geometry] + Ras_slash_GAP [geometry]
   rate = k3 * Ras_slash_GAP_slash_GAP_minus_inact_minus_ras_slash_GAP_minus_inact_minus_ras_cplx
   with k3 = 1.5e-14 litre second^-1
144. Ras_slash_CaM_minus_GEF_slash_CaM_minus_GEF_minus_act_minus_ras_1: Ras_slash_GDP_minus_Ras [geometry] + Ras_slash_CaM_minus_GEF [geometry] <=> Ras_slash_CaM_minus_GEF_slash_CaM_minus_GEF_minus_act_minus_ras_slash_CaM_minus_GEF_minus_act_minus_ras_cplx [geometry]
   rate = k1 * Ras_slash_GDP_minus_Ras * Ras_slash_CaM_minus_GEF - k2 * Ras_slash_CaM_minus_GEF_slash_CaM_minus_GEF_minus_act_minus_ras_slash_CaM_minus_GEF_minus_act_minus_ras_cplx
   with k1 = 2.97e-16 litre^2 10^-6 mole^-1 second^-1, k2 = 1.2e-16 litre second^-1
   Kinetics same as GEF-bg_act-ras